Casp1 (MGI:MGI:96544)
GO-CAM causal activity model. Organism: Mus musculus.

Annotated activities:
- Casp1 has cysteine-type endopeptidase activity [direct assay: PMID 23395675]
- Casp1 acts causally upstream of or within positive regulation of cytokine production [mutant phenotype: PMID 18490713]
- Casp1 acts causally upstream of or within regulation of inflammatory response [mutant phenotype: PMID 22297845]
- Casp1 acts causally upstream of or within programmed necrotic cell death [direct assay: PMID 16429160]
- Casp1 acts causally upstream of or within pyroptotic inflammatory response (occurs in bone marrow macrophage) [mutant phenotype: PMID 22002608]
- Casp1 acts causally upstream of or within mitochondrial depolarization [mutant phenotype: PMID 23028046]
- Casp1 acts causally upstream of or within response to bacterium (occurs in intestine) [mutant phenotype: PMID 24581500]
- Casp1 acts causally upstream of or within response to hypoxia [mutant phenotype: PMID 14663141]
- Casp1 acts causally upstream of or within obsolete cellular response to organic substance [sequence orthology: PMID 19158679]
- Casp1 acts causally upstream of or within positive regulation of interleukin-1 alpha production [mutant phenotype: PMID 18490713]
- Casp1 acts causally upstream of or within protein processing (occurs in peritoneal macrophage) [direct assay: PMID 11016935]
- Casp1 acts causally upstream of or within positive regulation of interleukin-1 beta production [mutant phenotype: PMID 18490713]
- Casp1 acts causally upstream of or within response to lipopolysaccharide [direct assay: PMID 16301672]
- Casp1 acts causally upstream of or within protein processing [mutant phenotype: PMID 16301672]
- Casp1 acts causally upstream of or within regulation of autophagy [mutant phenotype: PMID 24581500]
- Casp1 acts causally upstream of or within membrane hyperpolarization [mutant phenotype: PMID 23028046]
- Casp1 acts causally upstream of or within interleukin-1 beta production [genetic interaction: PMID 19158679]
- Casp1 acts causally upstream of or within response to ATP (occurs in peritoneal macrophage) [mutant phenotype: PMID 18490713]
- Casp1 has peptidase activity; occurs in peritoneal macrophage [direct assay: PMID 18490713]
- Casp1 has protein binding; input Cebpb [physical interaction: PMID 11684016]
- Casp1 has protein binding; input Pycard [physical interaction: PMID 15190255]
Other statements:
- Casp1 (located in cytoplasm) [author statement supported by traceable reference: PMID 15190255]
- Casp1 (located in extracellular region) [direct assay: PMID 15190255]